coumarin biosynthesis (via 2-coumarate) (MetaCyc pathway; reactions matched in BKMS-react)

- trans-cinnamate 2-monooxygenase (EC 1.14.13.14); trans-cinnamate 4-monooxygenase (EC 1.14.14.91) [Arabidopsis thaliana CYP73A5]: trans-cinnamate + NADPH + H+ + O2 = 2-hydroxycinnamate + NADP+ + H2O
   note: natural substrates
   ids: KEGG R02254; MetaCyc TRANS-CINNAMATE-2-MONOOXYGENASE-RXN; SABIO-RK 8733; BRENDA BR40436
- 2-coumarate O-beta-glucosyltransferase (EC 2.4.1.114); phenol beta-glucosyltransferase (EC 2.4.1.35): UDP-glucose + trans-2-hydroxycinnamate = UDP + trans-beta-D-glucosyl-2-hydroxycinnamate
   note: natural substrates
   ids: KEGG R03710; MetaCyc 2.4.1.114-RXN; SABIO-RK 3473; BRENDA BR44144,BS321991
-  (EC 5.2.1): trans-beta-D-Glucosyl-2-hydroxycinnamate <=> cis-beta-D-Glucosyl-2-hydroxycinnamate
   note: natural substrates
   ids: KEGG R04686; MetaCyc RXN-8035
- beta-glucosidase (EC 3.2.1.21) [Homo sapiens GBA3; Escherichia coli K-12 bglX; Arabidopsis thaliana BGLU1, BGLU2, BGLU3, BGLU4, BGLU5, BGLU6, BGLU7, BGLU8, BGLU9, BGLU10, BGLU11, BGLU12]: cis-beta-D-Glucosyl-2-hydroxycinnamate + H2O <=> cis-2-Hydroxycinnamate + D-Glucose
   note: natural substrates
   ids: KEGG R04998; MetaCyc RXN-8036
- no enzyme assigned: cis-2-Hydroxycinnamate <=> Coumarin + H2O
   note: non enzymatic; natural substrates
   ids: KEGG R04999; MetaCyc RXN-8037
Gene names in square brackets are Swiss-Prot proteins with that EC number.